A lipid-related gene of Rattus norvegicus (LIPID MAPS Proteome Database).

KEGG pathways: Glycosphingolipid biosynthesis - lacto and neolacto series; Metabolic pathways
GO function: acetylglucosaminyltransferase activity (IEA)
GO component: integral component of membrane (TAS)
Domains: Glycosyl transferase, family 14

Name of this entry: Gcnt2, glucosaminyl (N-acetyl) transferase 2, I-branching enzyme (Rattus norvegicus).